RNF220 protein (gene RNF220, UniProt A6QP97, BMDBP02339)

Organism: Bos taurus
Type: enzyme
General function: Involved in protein binding

Associated metabolites:
Zinc